Pathway: NAD(+) biosynthesis
Organism: Streptococcus pyogenes serotype M3 (strain SSI-1)

Class: Cofactor biosynthesis

Sub-pathway: deamido-NAD(+) from nicotinate D-ribonucleotide
Step 1 of 1: Probable nicotinate-nucleotide adenylyltransferase, gene nadD (SPs1634), UniProt P0DC63, EC 2.7.7.18
  nicotinate beta-D-ribonucleotide + ATP + H(+) = deamido-NAD(+) + diphosphate [RHEA:22860]
  Evidence for the pathway: by sequence model

Sub-pathway: NAD(+) from deamido-NAD(+) (ammonia route)
Step 1 of 1: NH(3)-dependent NAD(+) synthetase, gene nadE (SPs0470), UniProt P0DC65, EC 6.3.1.5
  deamido-NAD(+) + NH4(+) + ATP = AMP + diphosphate + NAD(+) + H(+) [RHEA:21188]
  Evidence for the pathway: by sequence model
